Organism: Homo sapiens

Components:
1. the complex Casein kinase II complex, CSNK2A1-CNSK2A2 variant (CPX-2437)
2. RING1 (E3 ubiquitin-protein ligase RING1, UniProt Q06587)
3. PCGF3 (Polycomb group RING finger protein 3, UniProt Q3KNV8)
4. YAF2 (YY1-associated factor 2, UniProt Q8IY57)
5. AUTS2 (Autism susceptibility gene 2 protein, UniProt Q8WXX7)

All protein subunits: AUTS2, CSNK2A1, CSNK2A2, CSNK2B, PCGF3, RING1, YAF2
EC: 2.7.11.1, 2.3.2.27
Rhea reactions: RHEA:17989, RHEA:46608
Evidence: biological system reconstruction evidence based on inference from background scientific knowledge used in manual assertion (ECO:0005547)
References: PMID 22325352, PMID 25519132, PMID 33202645, PMID 35431798

Complex: Non-canonical polycomb repressive complex 1.3, RING1-YAF2-CKIIA1-A2 variant
Complex Portal accession: CPX-2289
Also called: ncPRC1.4 complex; Non-canonical PRC1 complex

Acts as a transcriptional activator. Lacks ubiquitin ligase activity potentially due to phosphorylation by casein kinase 2. The neuronal transcription factor AUTS2, recruits the EP300 transcriptional co-activator to promote gene activation.

Properties: The RING1 and PCGF component associate through extensive contacts between partially hydrophilic surfaces of their RING fingers, forming a heterodimeric RING ubiquitin ligase.

Gene Ontology: chromatin (GO:0000785); heterochromatin formation (GO:0031507); PRC1 complex (GO:0035102); positive regulation of DNA-templated transcription (GO:0045893)